RHEA:51828: docosanoate(out) + ATP(in) + CoA(in) + H(+)(out) = docosanoyl-CoA(in) + AMP(in) + diphosphate(in) + H(+)(in)

Left side:
- docosanoate [behenate] (outside): CHEBI:23858; formula C22H43O2, charge -1; SMILES CCCCCCCCCCCCCCCCCCCCCC(=O)[O-]
- ATP [ATP(4−)] (inside): CHEBI:30616; formula C10H12N5O13P3, charge -4; SMILES Nc1ncnc2c1ncn2[C@@H]1O[C@H](COP(=O)([O-])OP(=O)([O-])OP(=O)([O-])[O-])[C@@H](O)[C@H]1O
- CoA [coenzyme A(4−)] (inside): CHEBI:57287; formula C21H32N7O16P3S, charge -4; SMILES CC(C)(COP(=O)([O-])OP(=O)([O-])OC[C@H]1O[C@@H](n2cnc3c(N)ncnc32)[C@H](O)[C@@H]1OP(=O)([O-])[O-])[C@@H](O)C(=O)NCCC(=O)NCCS
- H(+) [hydron] (outside): CHEBI:15378; formula H, charge 1; SMILES [H+]
Right side:
- docosanoyl-CoA [docosanoyl-CoA(4−)] (inside): CHEBI:65059; formula C43H74N7O17P3S, charge -4; SMILES CCCCCCCCCCCCCCCCCCCCCC(=O)SCCNC(=O)CCNC(=O)[C@H](O)C(C)(C)COP(=O)([O-])OP(=O)([O-])OC[C@H]1O[C@@H](n2cnc3c(N)ncnc32)[C@H](O)[C@@H]1OP(=O)([O-])[O-]
- AMP [adenosine 5'-monophosphate(2−)] (inside): CHEBI:456215; formula C10H12N5O7P, charge -2; SMILES Nc1ncnc2c1ncn2[C@@H]1O[C@H](COP(=O)([O-])[O-])[C@@H](O)[C@H]1O
- diphosphate [diphosphate(3−)] (inside): CHEBI:33019; formula HO7P2, charge -3; SMILES O=P([O-])([O-])OP(=O)([O-])O
- H(+) [hydron] (inside): CHEBI:15378; formula H, charge 1; SMILES [H+]
Reaction SMILES (left to right): CCCCCCCCCCCCCCCCCCCCCC(=O)[O-].NC1=NC=NC2=C1N=CN2[C@@H]1O[C@H](COP(=O)([O-])OP(=O)([O-])OP(=O)([O-])[O-])[C@@H](O)[C@H]1O.CC(C)(COP(=O)([O-])OP(=O)([O-])OC[C@H]1O[C@@H](N2C=NC3=C2N=CN=C3N)[C@H](O)[C@@H]1OP(=O)([O-])[O-])[C@@H](O)C(=O)NCCC(=O)NCCS.[H+]>>CCCCCCCCCCCCCCCCCCCCCC(=O)SCCNC(=O)CCNC(=O)[C@H](O)C(C)(C)COP(=O)([O-])OP(=O)([O-])OC[C@H]1O[C@@H](N2C=NC3=C2N=CN=C3N)[C@H](O)[C@@H]1OP(=O)([O-])[O-].NC1=NC=NC2=C1N=CN2[C@@H]1O[C@H](COP(=O)([O-])[O-])[C@@H](O)[C@H]1O.O=P([O-])([O-])OP(=O)([O-])O.[H+]
Status: approved, transport across a membrane, chemically balanced.
Specific form of: a fatty acid(out) + ATP(in) + CoA(in) + H(+)(out) = a fatty acyl-CoA(in) + AMP(in) + diphosphate(in) + H(+)(in) (RHEA:51580)
